Compound: Quillaic acid 3-O-beta-D-xylosyl-1,3-(beta-D-galactosyl-1,2)-beta-D-glucuronide-28-O-beta-D-fucoside
KEGG compound C22656
Also called: Quillaic acid 3-O-beta-D-Xyl-(1->3)-[beta-D-Gal-(1->2)]-beta-D-GlcA-28-O-beta-D-Fuc

[Properties]
Formula: C53H82O24
Exact mass: 1102.5196
Mol weight: 1103.20

[Reactions]
Quillaic acid 3-O-beta-D-xylosyl-1,3-(beta-D-galactosyl-1,2)-beta-D-glucuronide <=> Quillaic acid 3-O-beta-D-xylosyl-1,3-(beta-D-galactosyl-1,2)-beta-D-glucuronide-28-O-beta-D-fucoside (R13155)
Quillaic acid 3-O-beta-D-xylosyl-1,3-(beta-D-galactosyl-1,2)-beta-D-glucuronide-28-O-beta-D-fucoside + UDP-L-rhamnose <=> Quillaic acid 3-O-beta-D-xylosyl-1,3-(beta-D-galactosyl-1,2)-beta-D-glucuronide-28-O-alpha-L-rhamnosyl-1,2-beta-D-fucoside + UDP (R13157, EC 2.4.1.-)

[Pathways]
Biosynthesis of various plant secondary metabolites (map00999)
Metabolic pathways (map01100)
Biosynthesis of secondary metabolites (map01110)

[Modules]
QS-7 biosynthesis, 2,3-epoxysqualene => QS-7 (M00971)

[Cross-references]
PubChem: 497620015
